Functional roles, each with the reactions it catalyses.

Succinyl-CoA:3-ketoacid-coenzyme A transferase subunit A (EC 2.8.3.5)
  Succinyl-CoA + Acetoacetate <=> Succinate + Acetoacetyl-CoA (rxn00290)
Succinyl-CoA:3-ketoacid-coenzyme A transferase subunit B (EC 2.8.3.5)
  Succinyl-CoA + Acetoacetate <=> Succinate + Acetoacetyl-CoA (rxn00290)
Protocatechuate 3,4-dioxygenase alpha chain (EC 1.13.11.3)
  O2 + Protocatechuate => 2 H+ + 3-Carboxy-cis,cis-muconate (rxn01192)
Protocatechuate 3,4-dioxygenase beta chain (EC 1.13.11.3)
  O2 + Protocatechuate => 2 H+ + 3-Carboxy-cis,cis-muconate (rxn01192)
3-carboxy-cis,cis-muconate cycloisomerase (EC 5.5.1.2)
  4-Carboxymuconolactone <=> H+ + 3-Carboxy-cis,cis-muconate (rxn02369)
4-carboxymuconolactone decarboxylase (EC 4.1.1.44)
  4-Carboxymuconolactone => CO2 + 3-oxoadipate-enol-lactone (rxn02483)
Beta-ketoadipate enol-lactone hydrolase (EC 3.1.1.24)
  H2O + 3-oxoadipate-enol-lactone <=> 3-Oxoadipate (rxn02144)

These steps belong to the SEED subsystem Protocatechuate branch of beta-ketoadipate pathway.
Class: Metabolism of Aromatic Compounds > Metabolism of central aromatic intermediates